Enzyme: [pyruvate, phosphate dikinase] kinase
EC 2.7.11.32
Class: Transferases > Transferring phosphorus-containing groups > Protein-serine/threonine kinases
Systematic name: ADP:[pyruvate, phosphate dikinase] phosphotransferase
Also called: PPDK regulatory protein (ambiguous); pyruvate; phosphate dikinase regulatory protein (ambiguous); bifunctional dikinase regulatory protein (ambiguous)

[Reaction]
  ADP + [pyruvate, phosphate dikinase] = AMP + [pyruvate, phosphate dikinase] phosphate

[Substrates]
  ADP; [pyruvate, phosphate dikinase]

[Products]
  AMP; [pyruvate, phosphate dikinase] phosphate

[Comment]
  The enzymes from the plants Zea mays (maize) and Arabidopsis thaliana are bifunctional and catalyse both the phosphorylation and dephosphorylation of EC 2.7.9.1 (pyruvate, phosphate dikinase). cf. EC 2.7.4.27, [pyruvate, phosphate dikinase]-phosphate phosphotransferase [2-5]. The enzyme is specific for a reaction intermediate form of EC 2.7.9.1, and phosphorylates a threonine located adjacent to the catalytic histidine. The phosphorylation only takes place if the histidine is already phosphorylated [3-5].

[Orthologs]
  [pyruvate, phosphate dikinase]-phosphate phosphotransferase / [pyruvate, phosphate dikinase] kinase (RP, K20115): Arabidopsis RP2, RP1

[History]
  EC 2.7.11.32 created 2012

[References]
  Burnell JN and Hatch MD. Regulation of C4 photosynthesis: identification of a catalytically important histidine residue and its role in the regulation of pyruvate,Pi dikinase. Arch Biochem Biophys 231:175-82 (1984) PMID:6326674
  Burnell JN and Hatch MD. Regulation of C4 photosynthesis: purification and properties of the protein catalyzing ADP-mediated inactivation and Pi-mediated activation of pyruvate,Pi dikinase. Arch Biochem Biophys 237:490-503 (1985) PMID:2983615
  Chastain CJ et al. Further analysis of maize C(4) pyruvate,orthophosphate dikinase phosphorylation by its bifunctional regulatory protein using selective substitutions of the regulatory Thr-456 and catalytic His-458 residues. Arch Biochem Biophys 375:165-70 (2000) PMID:10683263
  Burnell JN and Chastain CJ. Cloning and expression of maize-leaf pyruvate, Pi dikinase regulatory protein gene. Biochem Biophys Res Commun 345:675-80 (2006) PMID:16696949
  Chastain CJ et al. The pyruvate, orthophosphate dikinase regulatory proteins of Arabidopsis possess a novel, unprecedented Ser/Thr protein kinase primary structure. Plant J 53:854-63 (2008) PMID:17996018
